Caption: Microbial origins and systemic impacts of uremic toxins in autism spectrum disorder. Schematic overview illustrating the gut microbiota-mediated production of key uremic toxins—indoxyl sulfate (IS), p-cresyl sulfate (PCS), and trimethylamine N-oxide (TMAO)—from dietary amino acids (tryptophan, tyrosine, and choline). These toxins enter systemic circulation and may contribute to oxidative stress, inflammation, and neurological disturbances through interactions with the kidneys and brain. This functional pathway supports the rationale for studying toxin ratios and burden in ASD
Paper: Systemic Uremic Toxin Burden in Autism Spectrum Disorder: A Stratified Urinary Metabolite Analysis. Joško Osredkar, et al. Int J Mol Sci. 2025 Aug;26(15). PMC12345674, F1
Pathway figure: Microbial origins and systemic impacts of uremic toxins in autism spectrum disorder
